# E3 ubiquitin-protein ligase RNF115/126
KEGG ortholog K11982
Symbol: RNF115_126
EC: 2.3.2.27

Functional classification
* KEGG Orthology (KO) > Brite Hierarchies > Protein families: genetic information processing > Membrane trafficking
* KEGG Orthology (KO) > Brite Hierarchies > Protein families: genetic information processing > Ubiquitin system
* Enzymes > 2. Transferases > 2.3  Acyltransferases > 2.3.2  Aminoacyltransferases > 2.3.2.27  RING-type E3 ubiquitin transferase
* Membrane trafficking > Endosome - Lysosome transport > Rab GTPases and associated proteins > Rab associated proteins
* Ubiquitin system > Ubiquitin ligases (E3) > Single Ring-finger type E3 > Other single Ring-finger type E3

Genes in model organisms
* Homo sapiens (human): RNF115, RNF126
* Mus musculus (house mouse): Rnf115, Rnf126
* Drosophila melanogaster (fruit fly): Iru
* Arabidopsis thaliana (thale cress): AT1G55530, AT1G60360, RHC2A, RHC1A, AT3G19950, RDUF1, AT3G56580, ATCRT1, RDUF2
* Rattus norvegicus (rat): Rnf126, Rnf115
* Danio rerio (zebrafish): rnf126, rnf115b, rnf115a
* Schizosaccharomyces pombe (fission yeast): bop1
* Oryza sativa japonica (Japanese rice): 107277305, 107281243, 4332393, 4332849, 4334547, 4337586, 4339830, 4348952

References
* Burger A et al. Novel RING E3 ubiquitin ligases in breast cancer. Neoplasia 8:689-95 (2006) doi:10.1593/neo.06469
* Amemiya Y et al. Autoubiquitination of BCA2 RING E3 ligase regulates its own stability and affects cell migration. Mol Cancer Res 6:1385-96 (2008) doi:10.1158/1541-7786.MCR-08-0094
